# FdsR regulon

Organism: Burkholderia mallei ATCC 23344
Source: RegPrecise 3
Regulator type: Transcription factor
Regulation mode: repressor (activator)
Size: 5 genes in 2 operons
Method: comparative genomics reconstruction; positions are relative to the first gene's start codon

Regulated operons:
Operon fdsG-fdsB-fdsA-fdsD
  Sites: TTATGCAATTCCGTTTCCTAT at -130 (score 5.7); ATATGAATCATAAGCGCATAT at -44 (score 4.7)
  fdsG (BMA0448): NAD-dependent formate dehydrogenase (EC 1.2.1.2), gamma subunit
  fdsB (BMA0449): NAD-dependent formate dehydrogenase (EC 1.2.1.2), beta subunit
  fdsA (BMA0450): NAD-dependent formate dehydrogenase (EC 1.2.1.2), alpha subunit
  fdsD (BMA0451): NAD-dependent formate dehydrogenase (EC 1.2.1.2), delta subunit
Operon fdsR
  Sites: ATATGCGCTTATGATTCATAT at -179 (score 4.7); ATAGGAAACGGAATTGCATAA at -93 (score 5.7)
  fdsR (BMA0446): Formate dehydrogenase transcriptional regulator FdsR, ModE family

Biological process: Formate oxydation
Effector: Formate
Regulator family: ModE
Regulator locus tag: BMA0446
Regulog: FdsR - Burkholderia
